5-hydroxydiclofenac
Homo sapiens, Comparative Toxicogenomics Database, MeSH C117715

Interactions in context:
- [CYP2B6 protein co-treated with GSTP1 protein co-treated with Glutathione] results in increased abundance of 5-hydroxydiclofenac (PMID 24246759)
- [CYP2C18 protein co-treated with GSTP1 protein co-treated with Glutathione] results in increased abundance of 5-hydroxydiclofenac (PMID 24246759)
- [CYP2C19 protein co-treated with GSTP1 protein co-treated with Glutathione] results in increased abundance of 5-hydroxydiclofenac (PMID 24246759)
- [CYP2D6 protein co-treated with GSTP1 protein co-treated with Glutathione] results in increased abundance of 5-hydroxydiclofenac (PMID 24246759)
- [CYP3A4 protein co-treated with GSTP1 protein co-treated with Glutathione] results in increased abundance of 5-hydroxydiclofenac (PMID 24246759)
- [[CYP3A4 protein co-treated with GSTP1 protein co-treated with Glutathione] results in increased hydroxylation of Diclofenac] which results in increased abundance of 5-hydroxydiclofenac (PMID 24246759)
- Ketoconazole inhibits the reaction [[CYP3A4 protein co-treated with GSTP1 protein co-treated with Glutathione] results in increased abundance of 5-hydroxydiclofenac] (PMID 24246759)
- [CYP3A5 protein co-treated with GSTP1 protein co-treated with Glutathione] results in increased abundance of 5-hydroxydiclofenac (PMID 24246759)
- [Hydrogen Peroxide results in increased activity of MPO protein] which results in increased oxidation of and results in increased susceptibility to 5-hydroxydiclofenac (PMID 28754375)

Effects on cell and tissue processes:
- 5-hydroxydiclofenac results in increased apoptotic process, in Hepatocytes, Cells, Cultured (PMID 14609740)
- [5-hydroxydiclofenac results in increased susceptibility to Hydrogen Peroxide] which results in decreased positive regulation of ATP biosynthetic process, in HL-60 Cells (PMID 28754375)
- [Hydrogen Peroxide results in increased susceptibility to 5-hydroxydiclofenac] which results in decreased positive regulation of ATP biosynthetic process, in HL-60 Cells (PMID 28754375)
- 5-hydroxydiclofenac results in increased positive regulation of cell death, in HL-60 Cells (PMID 28754375)
- [5-hydroxydiclofenac results in increased susceptibility to Hydrogen Peroxide] which results in increased positive regulation of cell death, in HL-60 Cells (PMID 28754375)
- [Hydrogen Peroxide results in increased susceptibility to 5-hydroxydiclofenac] which results in increased positive regulation of cell death, in HL-60 Cells (PMID 28754375)
- [5-hydroxydiclofenac results in increased susceptibility to Hydrogen Peroxide] which results in decreased positive regulation of mitochondrial membrane potential, in HL-60 Cells (PMID 28754375)
- [Hydrogen Peroxide results in increased susceptibility to 5-hydroxydiclofenac] which results in decreased positive regulation of mitochondrial membrane potential, in HL-60 Cells (PMID 28754375)
